Pathway figure: Dual role of fucosidase in cancers and its clinical potential
Paper: Dual role of fucosidase in cancers and its clinical potential. Jinxing Fu, et al. J Cancer. 2022;13(10):3121-3132. PMC9414016, F1
Possible Homo sapiens genes, matched automatically to the figure's text: FUT1, FUT2, FUT3, FUT4, FUT5, FUT6, FUT7, FUT8, FUT9, POFUT3, POFUT4, POFUT1, POFUT2, GMDS, FUCA1, FUCA2

Caption: Pathways associated with fucose metabolism. A. The de nova pathway is the one of fucosylation pathway. GDP-mannose is converted to GDP-4-keto-6-deoxy-d-mannose by GMD(s). Then, under the catalyzation of Fx protein, it converted to GDP-L-fucose, followed by transfer to Golgi apparatus by GFT. In Golgi apparatus, the substrates including polysaccharide and protein are linked to GDP-L-fucose with the participation of FUT to form a fucosylated substrate, which is further transported to cell membrane , . B. The salvage pathway utilizes fucose transported into the cytosol from an extracellular origin or released by catabolism of fucosylated glycans in lysosome, and then transported into the cytosol. Fucose is transported across the plasma membrane through a poorly characterized mechanism, L-fucose-specific facilitated diffusion . The salvage pathway is enabled by FUK and GFPP, with L-fucose-1-phosphate as the metabolic intermediate, and the following steps are the same as the de novo synthesis pathway. C. The defucosylation pathway is a defucosylation process mediated by AFU in lysosome. GMD(s): GDP-mannose 4,6-dehydratase. Fx: Fx protein. GFT: GDP-L-fucose transporter. FUT: fucosyltransferase. GFPP: GDP-fucose pyrophosphorylase. FUK: L-fucokinase (L-fucose kinase). AFU: fucosidase
